# Gcfc2 (GC-rich sequence DNA binding factor 2)

Organism: Mus musculus
Source: TRRUST v2
Content: regulatory links found by sentence-based text mining and checked by hand

Repressed targets (1):
- Egfr (epidermal growth factor receptor): PMID 8494791
